Influence of Mitochondrial-DNA-Driven Inflammation Pathways on Macrophage Polarization: A New Perspective for Targeted Immunometabolic Therapy in Cerebral Ischemia-Reperfusion Injury
The Influence of Mitochondrial-DNA-Driven Inflammation Pathways on Macrophage Polarization: A New Perspective for Targeted Immunometabolic Therapy in Cerebral Ischemia-Reperfusion Injury. Sihang Yu, et al. Int J Mol Sci. 2022 Jan;23(1):135. PMC8745401, F2

The main inflammatory response is mediated by mtDNA/dsDNA in IR/I. When mitochondria are damaged by oxidative stress, the permeability of the mitochondrial membrane will increase, and the leakage of cytochrome c and other apoptosis-inducing molecules in the mitochondrial matrix will initiate the apoptosis pathway. Then, the released mtDNA/dsDNA causes a series of inflammatory reactions: NLRP3 recruits caspase-1 (caspase-1) to form inflammasomes through the caspase recruitment domain (ASC), and it induces cell burns. On the one hand, it responds to the pro-inflammatory signal of TLR; TLR can directly recognize mtDNA/dsDNA through the MYD88 pathway, cGAS recognizes mtDNA in the cytoplasm, produces cGAMP, promotes the dimerization and activation of STING, and STING can also promote the outflow of K+ ions to participate in the NLRP3 pathway. The resulting inflammatory signal can also further activate the TLR located in the endosome, so that inflammation can be magnified. Finally, the NFκB and IRF3 pathways induce the production of inflammatory signals, leading to the massive release of cytokines IL-1, IL-6, TNF-α, etc., and triggering an inflammatory response.
